# UDP-glucuronosyltransferase 1-10 (gene UGT1A10, UniProt Q9HAW8, HMDBP00487, locus 2q37); also called UDP-glucuronosyltransferase 1-J, UDP-glucuronosyltransferase 1A10, UDPGT 1-10, UGT-1J, UGT1*10, UGT1-10, UGT1.10, UGT1J

Organism: Homo sapiens
Type: enzyme
EC: 2.4.1.17
Location: Endoplasmic reticulum membrane; Microsome; Single-pass membrane protein (Potential)
General function: Involved in transferase activity, transferring hexosyl groups
Specific function: UDPGT is of major importance in the conjugation and subsequent elimination of potentially toxic xenobiotics and endogenous compounds.
Domains: UDPGT (PF00201)

## Reactions
Uridine diphosphate glucuronic acid + acceptor = Uridine 5'-diphosphate + acceptor beta-D-glucuronoside (experimental data)
Uridine diphosphate glucuronic acid + ROH = Uridine 5'-diphosphate + beta-D-Glucuronoside (experimental data; R01383)
reaction R02358 (experimental data)
reaction R02389 (experimental data)
reaction R02478 (experimental data)
reaction R02502 (experimental data)
all-trans-Retinoic acid + Uridine diphosphate glucuronic acid = Retinoyl b-glucuronide + Uridine 5'-diphosphate (experimental data; R02902)
Estradiol + Uridine diphosphate glucuronic acid = 17-beta-Estradiol-3-glucuronide + Uridine 5'-diphosphate (experimental data; R03091)
Etiocholanolone + Uridine diphosphate glucuronic acid = Etiocholanolone glucuronide + Uridine 5'-diphosphate (experimental data; R04352)
2-Methoxyestrone + Uridine diphosphate glucuronic acid = 2-Methoxyestrone 3-glucuronide + Uridine 5'-diphosphate (experimental data; R04353)
reaction R04354 (experimental data)
reaction R04683 (experimental data)
2,2,2-Trichloroethanol + Uridine diphosphate glucuronic acid = Trichloroethanol glucuronide + Uridine 5'-diphosphate (experimental data; R07106)
reaction R08259 (experimental data)
reaction R08261 (experimental data)
reaction R08262 (experimental data)
reaction R08263 (experimental data)
reaction R08615 (experimental data)
reaction R09426 (experimental data)
4-(Methylnitrosamino)-1-(3-pyridyl)-1-butanol + Uridine diphosphate glucuronic acid = NNAL-N-glucuronide + Uridine 5'-diphosphate (experimental data; R09427)
Uridine diphosphate glucuronic acid + Acceptor = Uridine 5'-diphosphate + Acceptor beta-D-glucuronoside (experimental data; R09428)

## Pathways
Ascorbate and aldarate metabolism (map00053); Celecoxib Action Pathway (SMP00096); Celecoxib Metabolism Pathway (SMP00644); Chemical carcinogenesis - DNA adducts (map05204); Drug metabolism - cytochrome P450 (map00982); Drug metabolism - other enzymes (map00983); Ibuprofen Action Pathway (SMP00086); Ibuprofen Metabolism Pathway (SMP00590); Irinotecan Action Pathway (SMP00433); Irinotecan Metabolism Pathway (SMP00600); Metabolism of xenobiotics by cytochrome P450 (map00980); Nevirapine Metabolism Pathway (SMP00642); Pentose and glucuronate interconversions (map00040); Porphyrin and chlorophyll metabolism (map00860); Retinol metabolism (map00830); Starch and sucrose metabolism (map00500); Steroid hormone biosynthesis (map00140); Tamoxifen Action Pathway (SMP00471); Tamoxifen Metabolism Pathway (SMP00606)

## Associated metabolites
2-Methoxyestrone 3-glucuronide; Estrone glucuronide; 17-beta-Estradiol-3-glucuronide; 17-beta-Estradiol glucuronide; Pregnanediol 3-O-glucuronide; 17-alpha-Estradiol-3-glucuronide; Ethyl glucuronide (PMID 16139098); Tyramine glucuronide; Estriol-3-glucuronide; Retinyl beta-glucuronide; 3-alpha,20-alpha-Dihydroxy-5-beta-pregnane 3-glucuronide; Estriol-17-glucuronide; Estriol 3-sulfate 16-glucuronide; 11-Hydroxyprogesterone 11-glucuronide; E-3179 (PMID 19515014); Mycophenolate mofetil (PMID 11817210); Uridine diphosphate glucuronic acid; Uridine 5'-diphosphate; Estrone; Bilirubin; Bilirubin diglucuronide; Androsterone; Androsterone glucuronide; Testosterone; Testosterone glucuronide; all-trans-Retinoic acid; Retinoyl b-glucuronide; Estradiol; Etiocholanolone; Etiocholanolone glucuronide; 2-Methoxyestrone; 2-Methoxyestradiol; 2-Methoxy-estradiol-17b 3-glucuronide; Estriol; Estriol-16-Glucuronide; 2,2,2-Trichloroethanol; Trichloroethanol glucuronide; SN-38; SN38 glucuronide; Codeine; Codeine-6-glucuronide; Morphine; Morphine-3-glucuronide; Morphine-6-glucuronide; Water; D-Glucuronic acid; 4-(Methylnitrosamino)-1-(3-pyridyl)-1-butanol; 4-(Methylnitrosamino)-1-(3-pyridyl)-1-butanol glucuronide; NNAL-N-glucuronide

## Gene Ontology
Biological process: flavone metabolic process; cellular glucuronidation
Cellular component: integral to membrane; endoplasmic reticulum membrane; endoplasmic reticulum
Function: transferase activity; catalytic activity; transferase activity, transferring glycosyl groups; transferase activity, transferring hexosyl groups
Molecular function: enzyme binding; glucuronosyltransferase activity
Process: metabolic process

## References
PMID 15489334, PMID 11434514, PMID 9271343, PMID 15618702